Organism: Rhodopseudomonas palustris (strain ATCC BAA-98 / CGA009)

Member: Fructose-1,6-bisphosphatase class 1, gene fbp (RPA4645), UniProt Q6N0W5, EC 3.1.3.11
  beta-D-fructose 1,6-bisphosphate + H2O = beta-D-fructose 6-phosphate + phosphate [RHEA:11064]
  Cofactors: Mg(2+)
  Location: Cytoplasm
  Evidence for the pathway: by sequence model

Pathway: Calvin cycle (carbohydrate biosynthesis) in Rhodopseudomonas palustris (strain ATCC BAA-98 / CGA009).
